One subsystem of Model Exported from COBRA Toolbox (BioModels BIOMD0000001089), a genome-scale metabolic model of an unnamed organism: 77 reactions and 70 genes.

reaction | equation | compartment | EC | gene rule | PMID
isopentadecanoyl-CDPdiacylglycerol:sn-glycerol-3-phosphate 3-phosphatidyltransferase | Glycerol-3-phosphate + CDP-1,2-diisopentadecanoylglycerol <-> CMP + Diisopentadecanoylphosphatidylglycerophosphate | cytosol | 2.7.8.5 | peg3_619 | -
aminopeptidase | H2O + L-alanylglycine <-> Glycine + L-Alanine | cytosol | 3.4.13.18 | peg3_256 or peg3_78 | -
aminopeptidase | H2O + Gly-Gln <-> Glycine + L-Glutamine | cytosol | 3.4.13.18 | peg3_256 or peg3_78 | -
methionyl aminopeptidase | H2O + gly-glu-L <-> L-Glutamate + Glycine | cytosol | - | peg3_256 or peg3_78 | -
3-Phosphoserine:2-oxoglutarate aminotransferase | 2-Oxoglutarate + phosphoserine <-> L-Glutamate + 3-Phosphonooxypyruvate | cytosol | 2.6.1.52 | peg3_284 | -
O-Phospho-4-hydroxy-L-threonine:2-oxoglutarate aminotransferase | 2-Oxoglutarate + 4-(Phosphonooxy)-threonine <-> L-Glutamate + 2-Oxo-3-hydroxy-4-phosphobutanoate | cytosol | 2.6.1.52 | peg3_284 | -
5-Formiminotetrahydrofolate:L-glutamate N-formiminotransferase | L-Glutamate + 5-Formiminotetrahydrofolate <-> Tetrahydrofolate + N-Formimino-L-glutamate | cytosol | 2.1.2.5 | peg3_335 | -
10 Formyltetrahydrofolate 5 phosphoribosyl 5 amino 4 imidazolecarboxamide formyltransferase | 10-Formyltetrahydrofolate + AICAR <-> Tetrahydrofolate + FAICAR | cytosol | 2.1.2.3 | peg3_969 and peg3_969 | -
S aminomethyldihydrolipoylprotein 6S tetrahydrofolate aminomethyltransferase ammonia forming | Tetrahydrofolate + S-Aminomethyldihydrolipoylprotein -> NH3 + 5-10-Methylenetetrahydrofolate + Dihydrolipolprotein | cytosol | 2.1.2.10 | peg3_970 | -
methionyl aminopeptidase | H2O + gly-asn-L <-> Glycine + L-Asparagine | cytosol | - | peg3_256 or peg3_78 | -
5 phosphoribosylamine diphosphate phospho alpha D ribosyltransferase glutamate amidating | PRPP + H2O + L-Glutamine -> PPi + H+ + L-Glutamate + 5-Phosphoribosylamine | cytosol | 2.4.2.14 | peg3_972 or peg3_519 | -
ATP:dephospho-CoA 3'-phosphotransferase | ATP + Dephospho-CoA -> H+ + CoA + ADP | cytosol | 2.7.1.24 | peg3_676 | -
iron (II) transport via ABC system | H2O [cytosol] + ATP [cytosol] + Fe2+ [extracellular space] -> H+ [cytosol] + ADP [cytosol] + Phosphate [cytosol] + Fe2+ [cytosol] | several | - | peg3_1449 or peg3_1448 | -
dodecanoyl acyl carrier protein malonyl acyl carrier protein C acyltransferase decarboxylating | Malonyl-acyl-carrierprotein- + Dodecanoyl-ACP -> ACP + CO2 + 3-oxotetradecanoyl-acp | cytosol | 2.3.1.179, 2.3.1.180, 2.3.1.41 | peg3_1421 and (peg3_1426 or peg3_1413) | -
15-methyl-hexa-decanoyl-ACP:[acyl-carrier-protein] transferase | 2 H+ + CoA + 15-methyl-hexa-decanoyl-ACP <-> ACP + fa11coa | cytosol | 2.3.1.0 | peg3_1423 | -
isoheptadecanoyl-1-acylglycerol-3-phosphate O-acyltransferase | fa11coa + 1-isoheptadecanoyl-sn-glycerol 3-phosphate -> H+ + CoA + 1,2-diisoheptadecanoyl-sn-glycerol 3-phosphate | cytosol | 2.3.1.51 | unknown gene | -
isoheptadecanoyl-phosphatidate cytidylyltransferase | CTP + 1,2-diisoheptadecanoyl-sn-glycerol 3-phosphate <-> PPi + H+ + CDP-1,2-diisoheptadecanoylglycerol | cytosol | 2.7.7.41 | peg3_1012 | -
myristoyl-cardiolipin synthase | 2 Phosphatidylglycerol ditetradecanoyl <-> Glycerol + Myristoylcardiolipin (B. subtilis) | cytosol | - | peg3_623 | -
isopentadecanoyl-cardiolipin synthase | 2 Diisopentadecanoylphosphatidylglycerol <-> Glycerol + Isopentadecanoylcardiolipin (B. subtilis) | cytosol | - | peg3_623 | -
2 3 Dihydroxy 3 methylpentanoate NADP oxidoreductase isomerizing | NADP + 2,3-Dihydroxy-3-methylvalerate <-> H+ + NADPH + (R)-3-Hydroxy-3-methyl-2-oxopentanoate | cytosol | 1.1.1.86 | peg3_1079 or peg3_1079 | -
3 oxopropanoate NADP oxidoreductase CoA malonylating | CoA + NADP + 3-Oxopropanoate <-> H+ + NADPH + Malonyl-CoA | cytosol | 1.2.1.-, 1.2.1.18, 1.2.1.75 | peg3_1273 | -
aminopeptidase | H2O + Ala-Leu -> L-Alanine + L-Leucine | cytosol | 3.4.13.18 | peg3_256 or peg3_78 | -
uracil hydro lyase adding D ribose 5 phosphatepseudouridine 5 phosphate forming | ribose-5-phosphate + Uracil -> H2O + Pseudouridine 5'-phosphate | cytosol | 3.2.-.-, 4.2.1.70 | (peg3_195 and peg3_1514) or (peg3_217 and peg3_50 and unknown gene and peg3_806 and unknown genes | -
Butyro-betaine ABC transport | H2O [cytosol] + ATP [cytosol] + Butyro-betaine [extracellular space] -> H+ [cytosol] + ADP [cytosol] + Phosphate [cytosol] + Butyro-betaine [cytosol] | several | - | peg3_847 and peg3_846 and peg3_846 | -
oligopeptide transporting ATPase | H2O [cytosol] + ATP [cytosol] + Gly-Gln [extracellular space] -> H+ [cytosol] + ADP [cytosol] + Phosphate [cytosol] + Gly-Gln [cytosol] | several | 3.6.3.23, 3.A.1.5.- | peg3_1260 or peg3_1262 or peg3_1261 or peg3_1196 or peg3_861 or peg3_1385 or peg3_1195 or peg3_1194 or peg3_1197 | -
Sedoheptulose 1,7-bisphosphate 1-phosphohydrolase | H2O + Sedoheptulose 1,7-bisphosphate -> Phosphate + Sedoheptulose7-phosphate | cytosol | 3.1.3.11, 3.1.3.37 | peg3_398 | -
anteisopentadecanoyl-phosphatidate cytidylyltransferase | CTP + 1,2-dianteisopentadecanoyl-sn-glycerol 3-phosphate <-> PPi + H+ + CDP-1,2-dianteisopentadecanoylglycerol | cytosol | 2.7.7.41 | peg3_1012 | -
beta alanyl CoA ammonia lyase acryloyl CoA forming | beta-Alanyl-CoA <-> NH3 + Acrylyl-CoA | cytosol | 4.3.1.6 | peg3_278 | -
palmitoyl-lipoteichoic acid synthesis (n=24), unlinked, D-alanine substituted | Palmitoyllipoteichoic acid (n=24), linked, unsubstituted + 24 ATP + 24 D-Alanine -> 24 PPi + 48 H+ + 24 AMP + Palmitoyllipoteichoic acid (n=24), linked, D-alanine substituted | cytosol | - | peg3_1401 | -
Nicotinate nucleotide pyrophosphate phosphoribosyltransferase carboxylating | H+ + PRPP + Quinolinate -> PPi + CO2 + Nicotinate ribonucleotide | cytosol | 2.4.2.19 | peg3_1608 | -
Nicotinate nucleotide dimethylbenzimidazole phospho D ribosyltransferase | Nicotinate ribonucleotide + Dimethylbenzimidazole -> H+ + Niacin + alpha-Ribazole 5'-phosphate | cytosol | 2.4.2.21 | unknown gene | -
1D myo Inositol 4 phosphate phosphohydrolase | H2O + Inositol 4-phosphate -> Phosphate + L-Inositol | cytosol | 3.1.3.25 | peg3_186 | -
citrate oxaloacetate lyase forming acetate from the pro S carboxymethyl group of citrate | Citrate <-> Oxaloacetate + Acetate | cytosol | 4.1.3.6 | peg3_8 or peg3_9 or peg3_7 | -
GTP oxaloacetate carboxy lyase adding GTPphosphoenolpyruvate forming | Oxaloacetate + GTP -> CO2 + Phosphoenolpyruvate + GDP | cytosol | 4.1.1.32 | peg3_560 | -
2-Acetolactate methylmutase | ALCTT <-> 2-Oxo-3-hydroxyisovalerate | cytosol | 5.4.99.3 | peg3_1079 | -
Phosphatidylglycerol synthase (n-C14:1) | Glycerol-3-phosphate + CDP-1,2-ditetradec-7-enoylglycerol <-> CMP + Phosphatidylglycerophosphate ditetradec-7-enoyl | cytosol | 2.7.8.5 | peg3_619 | -
anteisopentadecanoyl-lipoteichoic acid synthesis (n=24), unlinked, D-alanine substituted | 24 ATP + 24 D-Alanine + Anteisopentadecanoyllipoteichoic acid (n=24), linked, unsubstituted -> 24 PPi + 47 H+ + 24 AMP + Anteisopentadecanoyllipoteichoic acid (n=24), linked, D-alanine substituted | cytosol | - | peg3_1401 | -
Thiamin hydrolase | H2O + Thiamin -> H+ + Toxopyrimidine + 4-Methyl-5--2-hydroxyethyl-thiazole | cytosol | 3.5.99.2 | peg3_368 or peg3_850 | -
ATP:4-amino-5-hydroxymethyl-2-methylpyrimidine 5-phosphotransferase | ATP + Toxopyrimidine <-> H+ + ADP + 4-Amino-5-phosphomethyl-2-methylpyrimidine | cytosol | 2.7.1.49 | peg3_1622 or peg3_711 | -
Gly-Try ABC transporters | H2O [cytosol] + ATP [cytosol] + Gly-Tyr [extracellular space] -> H+ [cytosol] + ADP [cytosol] + Phosphate [cytosol] + Gly-Tyr [cytosol] | several | 3.A.1.5.- | peg3_1260 or peg3_1262 or peg3_1261 or peg3_1195 or peg3_1385 or peg3_861 or peg3_1196 or peg3_1197 or peg3_1194 | -
1 5 Phosphoribosyl 5 amino 4 N succinocarboxamide imidazole AMP lyase | SAICAR <-> H+ + Fumarate + AICAR | cytosol | 4.3.2.2 | peg3_234 or peg3_234 | -
2 Formamido N1 5 phosphoribosylacetamidine cyclo ligase ADP forming | ATP + 5'-Phosphoribosylformylglycinamidine <-> H+ + ADP + Phosphate + AIR | cytosol | 6.3.3.1 | peg3_971 or peg3_971 | -
rxn06750 | CMP-N-acetylneuraminate + GM2 <-> H+ + CMP + GD2 | cytosol | 2.4.99.8 | peg3_446 | -
cytochrome oxidase bd (menaquinol-8: 2 protons) | 2 H+ [cytosol] + Menaquinol 8 [cytosol] + 0.5 O2 [cytosol] -> H2O [cytosol] + 2 H+ [extracellular space] + Menaquinone 8 [cytosol] | several | - | peg3_644 or peg3_643 | -
4 2 carboxyphenyl 4 oxobutanoyl CoA dehydratase cyclizing | H+ + Succinylbenzoyl-CoA -> H2O + 1,4-Dihydroxy-2-naphthoyl-CoA | cytosol | 4.1.3.36 | peg3_1575 | -
hydroxycinnamoyl CoA anthocyanidin 3 5 diglucoside 5 O glucoside 6 O hydroxycinnamoyltransferase | Pelargonin + Caffeoyl-CoA <-> CoA + Pelargonidin 3-glucoside 5-caffeoylglucoside | cytosol | 2.3.1.153 | peg3_451 | -
Tetradecanoyl acyl carrier protein malonyl acyl carrier protein C acyltransferase decarboxylating | Myristoyl-ACP + Malonyl-acyl-carrierprotein- -> ACP + CO2 + 3-oxohexadecanoyl-acp | cytosol | 2.3.1.179, 2.3.1.180, 2.3.1.41 | (peg3_1426 or peg3_1413) and peg3_1421 | -
ATP GMP phosphotransferase | H+ + ATP + GMP <-> ADP + GDP | cytosol | 2.7.4.8 | peg3_1307 or peg3_1190 or peg3_1307 or peg3_1190 | -
GTP 8 9 hydrolase | H2O + GTP -> Formamidopyrimidine nucleoside triphosphate | cytosol | 3.5.4.16 | peg3_1015 | -
dUTP nucleotidohydrolase | H2O + dUTP -> PPi + 2 H+ + dUMP | cytosol | 3.6.1.19, 3.6.1.23 | peg3_1635 or peg3_1291 | -
rxn06759 | CMP-N-acetylneuraminate + GM1 <-> H+ + CMP + GD1b | cytosol | 2.4.99.8 | peg3_446 | -
ATP:dTMP phosphotransferase | H+ + ATP + dTMP <-> ADP + dTDP | cytosol | 2.7.4.12, 2.7.4.13, 2.7.4.9 | peg3_1457 | -
NAD kinase (dTTP) | NAD + TTP <-> H+ + NADP + dTDP | cytosol | 2.7.1.23 | peg3_1019 | -
ATP dTDP phosphotransferase | ATP + dTDP <-> ADP + TTP | cytosol | 2.7.4.6 | peg3_412 | -
2,3-Dihydroxy-3-methylbutanoate:NADP+ oxidoreductase (isomerizing) | H+ + NADPH + ALCTT <-> NADP + 2,3-Dihydroxy-isovalerate | cytosol | 1.1.1.86 | peg3_1079 or peg3_1079 | -
2 dehydropantoate formaldehyde lyase 3 methyl 2 oxobutanoate forming | 2-Dehydropantoate <-> 3-Methyl-2-oxobutanoate + Formaldehyde | cytosol | 2.1.2.11, 4.1.2.12 | peg3_969 | -
(S)-2-Aceto-2-hydroxybutanoate pyruvate-lyase (carboxylating) | 2-Oxobutyrate + 2-Hydroxyethyl-ThPP <-> 2-Aceto-2-hydroxybutanoate + TPP | cytosol | 2.2.1.6 | peg3_1077 and peg3_1078 | -
ATP:cobinamide Cobeta-adenosyltransferase | H+ + ATP + Cobinamide -> Triphosphate + Adenosyl cobinamide | cytosol | 2.5.1.17 | unknown gene | -
ATP-dependent permease AUS1 | Lanosterol [extracellular space] -> Lanosterol [cytosol] | several | - | unknown gene | -
Hexadecanoate transport via proton symport | H+ [extracellular space] + Palmitate [extracellular space] -> H+ [cytosol] + Palmitate [cytosol] | several | - | unknown gene | -
b ketoacyl synthetase palmitate n C16 0 | 6 H2O + 8 CoA + 7 CO2 + 14 NADP + Palmitate -> 20 H+ + Acetyl-CoA + 14 NADPH + 7 Malonyl-CoA | cytosol | - | unknown gene | -
11-methyl-trans-dodec-2-enoyl-ACP:NADP+ oxidoreductase (A-specific) | H+ + NADPH + 11-methyl-trans-dodec-2-enoyl-ACP -> NADP + 11-methyl-dodecanoyl-ACP | cytosol | 1.3.1.0 | unknown gene | -
13-methyl-3-hydroxy-tetra-decanoyl-ACP hydro-lyase | 13-methyl-3-hydroxy-tetra-decanoyl-ACP -> H2O + 13-methyl-trans-tetra-dec-2-enoyl-ACP | cytosol | 4.2.1.0 | unknown gene | -
Teichoic acid (D-alanine substituted) export | Prenol-45n teichoic acid-alanine substituted + Peptidoglycan polymer (n-1 subunits) -> H+ + Undecaprenylphosphate + glycerol teichoic acid (n=45), linked, D-ala substituted | cytosol | 3.6.3.40 | unknown gene | -
stearoyl-UDP-glucosyltransferase (monoglucosyl) | UDP-glucose + 1,2-Diacyl-sn-glycerol dioctadecanoyl -> UDP + Monoglucosyl-1,2 distearoylglycerol | cytosol | - | unknown gene | -
O acetyl L homoserine acetate lyase L homocysteine forming | trdrd + H2S2O3 + O-Acetyl-L-homoserine -> H+ + Homocysteine + trdox + Acetate + Sulfite | cytosol | - | peg3_1392 or peg3_1386 | -
NADPH oxidized thioredoxin oxidoreductase | H+ + NADPH + trdox <-> NADP + trdrd | cytosol | 1.6.4.5, 1.8.1.9 | peg3_1439 or peg3_602 | -
Boundary reactions, extracellular space, both ways: Salicin; GLUM; D-Mannitol; NH3; Ni2+; ala-L-asp-L; Sucrose; Sorbitol; ARSENOBETAINE; Ala-Gln.

Genes: peg3_619, peg3_256, peg3_78, peg3_676, peg3_1019, peg3_560, peg3_1449, peg3_1448, peg3_1392, peg3_1386, peg3_1421, peg3_1426, peg3_1413, peg3_623, peg3_1079, peg3_972, peg3_519, peg3_1273, peg3_1622, peg3_711, peg3_195, peg3_1514, peg3_217, peg3_50, peg3_806, peg3_847, peg3_846, peg3_1260, peg3_1262, peg3_1261, peg3_1196, peg3_861, peg3_1385, peg3_1195, peg3_1194, peg3_1197, peg3_398, peg3_1012, peg3_278, peg3_1401, peg3_1608, peg3_186, peg3_8, peg3_9, peg3_7, peg3_368, peg3_850, peg3_234, peg3_971, peg3_969, peg3_446, peg3_412, peg3_1423, peg3_644, peg3_643, peg3_970, peg3_1575, peg3_451, peg3_1307, peg3_1190, peg3_1015, peg3_1635, peg3_1291, peg3_1457, peg3_284, peg3_1077, peg3_1078, peg3_1439, peg3_602, peg3_335

Subsystem: Extracellular 0